RHEA:31971: taxoid 14beta-hydroxylase

Enzyme classification: EC 1.14.13.146, taxoid 14beta-hydroxylase
Equation: 10beta-hydroxytaxa-4(20),11-dien-5alpha-yl acetate + NADPH + O2 + H(+) = 10beta,14beta-dihydroxytaxa-4(20),11-dien-5alpha-yl acetate + NADP(+) + H2O
Left side:
- 10beta-hydroxytaxa-4(20),11-dien-5alpha-yl acetate [10β-hydroxytaxa-4(20),11-dien-5α-yl acetate]: CHEBI:50436; formula C22H34O3, charge 0; SMILES C=C1[C@@H](OC(C)=O)CC[C@@]2(C)C[C@H](O)C3=C(C)CC[C@@H](C[C@H]12)C3(C)C
- NADPH [NADPH(4−)]: CHEBI:57783; formula C21H26N7O17P3, charge -4; SMILES NC(=O)C1=CN([C@@H]2O[C@H](COP(=O)([O-])OP(=O)([O-])OC[C@H]3O[C@@H](n4cnc5c(N)ncnc54)[C@H](OP(=O)([O-])[O-])[C@@H]3O)[C@@H](O)[C@H]2O)C=CC1
- O2 [dioxygen]: CHEBI:15379; formula O2, charge 0; SMILES O=O
- H(+) [hydron]: CHEBI:15378; formula H, charge 1; SMILES [H+]
Right side:
- 10beta,14beta-dihydroxytaxa-4(20),11-dien-5alpha-yl acetate [10β,14β-dihydroxytaxa-4(20),11-dien-5α-yl acetate]: CHEBI:63663; formula C22H34O4, charge 0; SMILES C=C1[C@@H](OC(C)=O)CC[C@@]2(C)C[C@H](O)C3=C(C)C[C@H](O)[C@@H](C[C@H]12)C3(C)C
- NADP(+) [NADP(3−)]: CHEBI:58349; formula C21H25N7O17P3, charge -3; SMILES NC(=O)c1ccc[n+]([C@@H]2O[C@H](COP(=O)([O-])OP(=O)([O-])OC[C@H]3O[C@@H](n4cnc5c(N)ncnc54)[C@H](OP(=O)([O-])[O-])[C@@H]3O)[C@@H](O)[C@H]2O)c1
- H2O [water]: CHEBI:15377; formula H2O, charge 0; SMILES O
Reaction SMILES (left to right): [H][C@]12CCC(C)=C([C@@H](O)C[C@]3(C)CC[C@H](OC(C)=O)C(=C)[C@@]3([H])C1)C2(C)C.NC(=O)C1=CN([C@@H]2O[C@H](COP(=O)([O-])OP(=O)([O-])OC[C@H]3O[C@@H](N4C=NC5=C4N=CN=C5N)[C@H](OP(=O)([O-])[O-])[C@@H]3O)[C@@H](O)[C@H]2O)C=CC1.O=O.[H+]>>[H][C@@]12C[C@]3([H])C(=C)[C@@H](OC(C)=O)CC[C@@]3(C)C[C@H](O)C(=C(C)C[C@@H]1O)C2(C)C.NC(=O)C1=CC=C[N+]([C@@H]2O[C@H](COP(=O)([O-])OP(=O)([O-])OC[C@H]3O[C@@H](N4C=NC5=C4N=CN=C5N)[C@H](OP(=O)([O-])[O-])[C@@H]3O)[C@@H](O)[C@H]2O)=C1.[H]O[H]
Status: approved, chemically balanced.
Gene Ontology function: GO:0036203 taxoid 14-beta-hydroxylase activity
Cross-references: MetaCyc RXN-8855; KEGG R09867

Enzymes curated in Swiss-Prot (2 proteins, 2 organisms):
- Taxus cuspidata (Japanese yew): T14bH, Taxoid 14-beta-hydroxylase (Q84KI1; physiological direction left-to-right; experimental; PMID:12729625)
- Taxus chinensis (Chinese yew) (Taxus wallichiana var. chinensis): T14bOH, Taxane 14-beta-hydroxylase (A0A291FAY5; physiological direction left-to-right; by similarity)

Literature: PMID:12729625
